Organism: Homo sapiens
Source: HPA subcellular, location

Members (90):
1. ABHD2, ABLIM1, ACTR10, AFG3L2, AIFM1, ARL13A, ATG7, ATP5F1D, ATP6V0A2, C16orf78, CAMK2A, CAMK2B, CAMK2D, CAMK2G, CAPN2, CASP8, CATIP, CAV1, CBY2, CC2D2A, CCDC34, CCT2, CCT8, CDK1, CDK20, CEP162, CEP55, CFAP221, CLIC4, CLNS1A, COASY, CTNNA1, CYB5R3, DCTN2, DLAT, DNAAF19, DNAAF4, DNAH6, DNAI1, DNAI2, DNAI3, DUSP21, EFHB, FLACC1, FLT4, GLUL, GOPC, H1-7, HAUS6, IFT88
2. ITGB6, IZUMO4, KDR, KIF14, KIF26A, KIF3B, KIF5C, LNPK, MAK, MRPS35, NDRG1, NDUFB11, NDUFS2, NT5C1B, ODF1, ODF2, PIK3R3, PMFBP1, PPP1R3D, PSMA4, PSMA6, PSMD5, PTPRK, RAB11FIP4, RIBC2, RSPH4A, SAXO2, SCN10A, SELENOP, SLC22A14, SPMIP7, SPMIP9, STAT6, SUMO2, SUMO3, SUMO4, TEKT2, TEKT4, TPPP2, TTC21B

Category: Connecting piece